Phenylpyruvic Acids
Mus musculus, Comparative Toxicogenomics Database, MeSH D010667

Phenylpyruvic Acids results in decreased expression of protein:
- Ctbp2, Ctnnb1 (PMID 28414304)
